pentalenene synthase
EC 4.2.3.7
Class: Lyases > Carbon-oxygen lyases > Acting on phosphates
Systematic name: (2E,6E)-farnesyl-diphosphate diphosphate-lyase (cyclizing, pentalenene-forming)
Also called: pentalenene synthetase

Reaction
(2E,6E)-farnesyl diphosphate = pentalenene + diphosphate

Reactions in KEGG
trans,trans-Farnesyl diphosphate <=> Pentalenene + Diphosphate (R02305)

Substrates
(2E,6E)-farnesyl diphosphate

Products
pentalenene; diphosphate

Pathways
Sesquiterpenoid and triterpenoid biosynthesis (map00909)
Biosynthesis of various antibiotics (map00998)
Metabolic pathways (map01100)
Biosynthesis of secondary metabolites (map01110)

Comment
Isolated from Streptomyces avermitilis. The enzyme is involved in the biosynthesis of pentalenolactone and related antibiotics. The 9si hydrogen of farnesyl diphosphate undergoes a 1,2-hydride shift where it becomes the 1alpha hydrogen of pentalenene.

Orthologs
pentalenene synthase (ptlA, K12250)

History
EC 4.2.3.7 created 1989 as EC 4.6.1.5, transferred 2000 to EC 4.2.3.7

References
Cane DE. Cell-free studies of monoterpene and sesquiterpene biosynthesis. Biochem Soc Trans 11:510-5 (1983) PMID:6642060
Cane DE and Tillman AM. Pentalenene biosynthesis and the enzymic cyclization of farnesyl pyrophosphate. J Am Chem Soc 105:122-124 (1983)
Cane DE et al. Pentalenene synthase. Purification, molecular cloning, sequencing, and high-level expression in Escherichia coli of a terpenoid cyclase from Streptomyces UC5319. Biochemistry 33:5846-57 (1994) PMID:8180213
Cane DE et al. Terpenoid biosynthesis and the stereochemistry of enzyme-catalysed allylic addition-elimination reactions. Philos Trans R Soc Lond B Biol Sci 332:123-9 (1991) PMID:1678531
Lesburg CA et al. Crystal structure of pentalenene synthase: mechanistic insights on terpenoid cyclization reactions in biology. Science 277:1820-4 (1997) PMID:9295272
Zu L et al. Effect of isotopically sensitive branching on product distribution for pentalenene synthase: support for a mechanism predicted by quantum chemistry. J Am Chem Soc 134:11369-71 (2012) PMID:22738258
